A KEGG ortholog group

Reactions catalysed:
  9,15,9'-tricis-zeta-Carotene <=> 9,9'-dicis-zeta-Carotene (R09655)

Pathways:
  Carotenoid biosynthesis (map00906)
  Metabolic pathways (map01100)
  Biosynthesis of secondary metabolites (map01110)

Modules:
  Lycopene biosynthesis, geranylgeranyl-PP => lycopene (M00097)

Functional classification:
  Enzymes > 5. Isomerases > 5.2  cis-trans-Isomerases > 5.2.1  cis-trans Isomerases (only sub-subclass identified to date) > 5.2.1.12  this ortholog

Name of this ortholog: zeta-carotene isomerase
KEGG ortholog K15744
Symbol: Z-ISO
EC: 5.2.1.12

Genes in model organisms:
  Arabidopsis thaliana (thale cress): Z-ISO
  Oryza sativa japonica (Japanese rice): 4352042
  Synechocystis sp. PCC 6803: slr1599

References:
  Chen Y et al. Isolation and characterization of the Z-ISO gene encoding a missing component of carotenoid biosynthesis in plants. Plant Physiol 153:66-79 (2010) doi:10.1104/pp.110.153916
